Regulon: ygzd regulon
Organism: Bacillus subtilis 168
Source: SubtiWiki
Regulator gene: putative HTH-type transcriptional regulator

Repressed targets (2):
Operon ygzD-ygaO
  - ygzD (BSU_08899), putative HTH-type transcriptional regulator
  - ygaO (BSU_08890), unknown lipoprotein
